Mapping molecular correlates of aggressive mesothelioma to highly curated molecular pathways can identify the underlying molecular mechanisms of the disease
Translation research: from accurate diagnosis to appropriate treatment. Craig P Webb, et al. J Transl Med. 2004;2:35-35. PMC524522, F9

Mapping molecular correlates of aggressive mesothelioma to highly curated molecular pathways can identify the underlying molecular mechanisms of the disease. This information could be used for diagnosis, as well identification of the key steps that may represent intervention points in the treatment of the disease. The red arrow indicates a predicted therapeutic target (EGFR). Pathway mapping was generated using MetaCore™ (GeneGo, Inc., St. Joseph, MI). For more information on this pathway mapping tool, see .

Possible Homo sapiens genes, matched automatically to the figure's text: BTG2, AN, ADA, RXRA, WEE1
